MFS;SLC;SLC18
Organism: Homo sapiens
Source: Surfaceome, subclasses

Members (4):
- MFSD8, SLC18A1, SLC18A2, SLC18A3